Regulated operon: yrkC
Organism: Bacillus subtilis 168
Source: DBTBS 4.1

Genes
Genes Synonyms Direction Genome position Function COG ID
yrkC
- 2714933..2715493 COG0662G

Operon evidence: Genome analysis
Reference: Kuwana R, et al. (2002)

Promoters

Binding factor Regulation Location Absolute position Binding seq.(cis-element) Experimental evidence
SigK Promoter -38:+13 2715511..2715561 TTTAGCACACTCCCTTAATAAATGCATAGGATACTATCACAAAAATTTATA Kuwana R, et al. (2002): SDS-PAGE, RG
Eichenberger P, et al. (2004): Race-PCR

Terminator

Terminator sequence Absolute position Position from stop codon Free energy [kcal/mol] Downstream of
TTGATAAATAAAGCCGATTTAAAATTAAATCGGCTTATTGCTTTATTCG
            >>>>>>>>>    <<<<<<<<<
2714772..2714793
140..161
-13.5
yrkC
